Reactions recorded in BMDB (Bos taurus)

DG(14:0/22:5(7Z,10Z,13Z,16Z,19Z)/0:0) + Tetracosanoyl-CoA => TG(14:0/22:5(7Z,10Z,13Z,16Z,19Z)/24:0) + Coenzyme A; enzyme: diacylglycerol o-acyltransferase 1
DG(14:0/22:6(4Z,7Z,10Z,13Z,16Z,19Z)/0:0) + Tetracosanoyl-CoA => TG(14:0/22:6(4Z,7Z,10Z,13Z,16Z,19Z)/24:0) + Coenzyme A; enzyme: diacylglycerol o-acyltransferase 1
DG(14:0/24:0/0:0) + Tetracosanoyl-CoA => TG(14:0/24:0/24:0) + Coenzyme A; enzyme: diacylglycerol o-acyltransferase 1
DG(14:1(9Z)/14:1(9Z)/0:0) + Palmityl-CoA => TG(14:1(9Z)/14:1(9Z)/16:0)[iso3] + Coenzyme A; enzyme: diacylglycerol o-acyltransferase 1
DG(14:1(9Z)/14:1(9Z)/0:0) + Palmitoleyl CoA => TG(14:1(9Z)/14:1(9Z)/16:1(9Z)) + Coenzyme A; enzyme: diacylglycerol o-acyltransferase 1
DG(14:1(9Z)/14:1(9Z)/0:0) + Stearoyl-CoA => TG(14:1(9Z)/14:1(9Z)/18:0)[iso3] + Coenzyme A; enzyme: diacylglycerol o-acyltransferase 1
DG(14:1(9Z)/14:1(9Z)/0:0) + Oleoyl-CoA => TG(14:1(9Z)/14:1(9Z)/18:1(9Z)) + Coenzyme A; enzyme: diacylglycerol o-acyltransferase 1
DG(14:1(9Z)/14:1(9Z)/0:0) + Gamma-linolenoyl-CoA => TG(14:1(9Z)/14:1(9Z)/18:3(6Z,9Z,12Z)) + Coenzyme A; enzyme: diacylglycerol o-acyltransferase 1
DG(14:1(9Z)/14:1(9Z)/0:0) + Eicosanoyl-CoA => TG(14:1(9Z)/14:1(9Z)/20:0)[iso3] + Coenzyme A; enzyme: diacylglycerol o-acyltransferase 1
DG(14:1(9Z)/14:1(9Z)/0:0) + Gondoyl-CoA => TG(14:1(9Z)/14:1(9Z)/20:1(11Z))[iso3] + Coenzyme A; enzyme: diacylglycerol o-acyltransferase 1
DG(14:1(9Z)/14:1(9Z)/0:0) + 5Z,8Z,11Z,14Z-eicosatetraenonyl-CoA => TG(14:1(9Z)/14:1(9Z)/20:4(5Z,8Z,11Z,14Z)) + Coenzyme A; enzyme: diacylglycerol o-acyltransferase 1
DG(14:1(9Z)/14:1(9Z)/0:0) + Docosanoyl-CoA => TG(14:1(9Z)/14:1(9Z)/22:0)[iso3] + Coenzyme A; enzyme: diacylglycerol o-acyltransferase 1
DG(14:1(9Z)/14:1(9Z)/0:0) + Erucoyl-CoA => TG(14:1(9Z)/14:1(9Z)/22:1(13Z)) + Coenzyme A; enzyme: diacylglycerol o-acyltransferase 1
DG(14:1(9Z)/14:1(9Z)/0:0) + Clupanodonyl CoA => TG(14:1(9Z)/14:1(9Z)/22:5(7Z,10Z,13Z,16Z,19Z)) + Coenzyme A; enzyme: diacylglycerol o-acyltransferase 1
DG(14:1(9Z)/15:0/0:0) + Palmitoleyl CoA => TG(14:1(9Z)/15:0/16:1(9Z)) + Coenzyme A; enzyme: diacylglycerol o-acyltransferase 1
DG(14:1(9Z)/15:0/0:0) + Oleoyl-CoA => TG(14:1(9Z)/15:0/18:1(9Z)) + Coenzyme A; enzyme: diacylglycerol o-acyltransferase 1
DG(14:1(9Z)/15:0/0:0) + Gamma-linolenoyl-CoA => TG(14:1(9Z)/15:0/18:3(6Z,9Z,12Z)) + Coenzyme A; enzyme: diacylglycerol o-acyltransferase 1
DG(14:1(9Z)/15:0/0:0) + Eicosanoyl-CoA => TG(14:1(9Z)/15:0/20:0)[iso6] + Coenzyme A; enzyme: diacylglycerol o-acyltransferase 1
DG(14:1(9Z)/15:0/0:0) + Gondoyl-CoA => TG(14:1(9Z)/15:0/20:1(11Z))[iso6] + Coenzyme A; enzyme: diacylglycerol o-acyltransferase 1
DG(14:1(9Z)/15:0/0:0) + 5Z,8Z,11Z,14Z-eicosatetraenonyl-CoA => TG(14:1(9Z)/15:0/20:4(5Z,8Z,11Z,14Z)) + Coenzyme A; enzyme: diacylglycerol o-acyltransferase 1
DG(14:1(9Z)/15:0/0:0) + Docosanoyl-CoA => TG(14:1(9Z)/15:0/22:0)[iso6] + Coenzyme A; enzyme: diacylglycerol o-acyltransferase 1
DG(14:1(9Z)/15:0/0:0) + Erucoyl-CoA => TG(14:1(9Z)/15:0/22:1(13Z)) + Coenzyme A; enzyme: diacylglycerol o-acyltransferase 1
DG(14:1(9Z)/15:0/0:0) + Clupanodonyl CoA => TG(14:1(9Z)/15:0/22:5(7Z,10Z,13Z,16Z,19Z)) + Coenzyme A; enzyme: diacylglycerol o-acyltransferase 1
DG(14:1(9Z)/16:0/0:0) + Palmitoleyl CoA => TG(14:1(9Z)/16:0/16:1(9Z))[iso6] + Coenzyme A; enzyme: diacylglycerol o-acyltransferase 1
DG(14:1(9Z)/16:0/0:0) + Oleoyl-CoA => TG(14:1(9Z)/16:0/18:1(9Z))[iso6] + Coenzyme A; enzyme: diacylglycerol o-acyltransferase 1
DG(14:1(9Z)/16:0/0:0) + Gamma-linolenoyl-CoA => TG(14:1(9Z)/16:0/18:3(6Z,9Z,12Z)) + Coenzyme A; enzyme: diacylglycerol o-acyltransferase 1
DG(14:1(9Z)/16:0/0:0) + Eicosanoyl-CoA => TG(14:1(9Z)/16:0/20:0)[iso6] + Coenzyme A; enzyme: diacylglycerol o-acyltransferase 1
DG(14:1(9Z)/16:0/0:0) + Gondoyl-CoA => TG(14:1(9Z)/16:0/20:1(11Z))[iso6] + Coenzyme A; enzyme: diacylglycerol o-acyltransferase 1
DG(14:1(9Z)/16:0/0:0) + 5Z,8Z,11Z,14Z-eicosatetraenonyl-CoA => TG(14:1(9Z)/16:0/20:4(5Z,8Z,11Z,14Z)) + Coenzyme A; enzyme: diacylglycerol o-acyltransferase 1
DG(14:1(9Z)/16:0/0:0) + Erucoyl-CoA => TG(14:1(9Z)/16:0/22:1(13Z)) + Coenzyme A; enzyme: diacylglycerol o-acyltransferase 1
DG(14:1(9Z)/16:0/0:0) + Clupanodonyl CoA => TG(14:1(9Z)/16:0/22:5(7Z,10Z,13Z,16Z,19Z)) + Coenzyme A; enzyme: diacylglycerol o-acyltransferase 1
DG(14:1(9Z)/16:1(9Z)/0:0) + Palmitoleyl CoA => TG(14:1(9Z)/16:1(9Z)/16:1(9Z)) + Coenzyme A; enzyme: diacylglycerol o-acyltransferase 1
DG(14:1(9Z)/16:1(9Z)/0:0) + Stearoyl-CoA => TG(14:1(9Z)/16:1(9Z)/18:0)[iso6] + Coenzyme A; enzyme: diacylglycerol o-acyltransferase 1
DG(14:1(9Z)/16:1(9Z)/0:0) + Oleoyl-CoA => TG(14:1(9Z)/16:1(9Z)/18:1(9Z))[iso6] + Coenzyme A; enzyme: diacylglycerol o-acyltransferase 1
DG(14:1(9Z)/16:1(9Z)/0:0) + Gamma-linolenoyl-CoA => TG(14:1(9Z)/16:1(9Z)/18:3(6Z,9Z,12Z)) + Coenzyme A; enzyme: diacylglycerol o-acyltransferase 1
DG(14:1(9Z)/16:1(9Z)/0:0) + Eicosanoyl-CoA => TG(14:1(9Z)/16:1(9Z)/20:0)[iso6] + Coenzyme A; enzyme: diacylglycerol o-acyltransferase 1
DG(14:1(9Z)/16:1(9Z)/0:0) + Gondoyl-CoA => TG(14:1(9Z)/16:1(9Z)/20:1(11Z))[iso6] + Coenzyme A; enzyme: diacylglycerol o-acyltransferase 1
DG(14:1(9Z)/16:1(9Z)/0:0) + 5Z,8Z,11Z,14Z-eicosatetraenonyl-CoA => TG(14:1(9Z)/16:1(9Z)/20:4(5Z,8Z,11Z,14Z)) + Coenzyme A; enzyme: diacylglycerol o-acyltransferase 1
DG(14:1(9Z)/16:1(9Z)/0:0) + Docosanoyl-CoA => TG(14:1(9Z)/16:1(9Z)/22:0)[iso6] + Coenzyme A; enzyme: diacylglycerol o-acyltransferase 1
DG(14:1(9Z)/16:1(9Z)/0:0) + Erucoyl-CoA => TG(14:1(9Z)/16:1(9Z)/22:1(13Z)) + Coenzyme A; enzyme: diacylglycerol o-acyltransferase 1
DG(14:1(9Z)/16:1(9Z)/0:0) + Clupanodonyl CoA => TG(14:1(9Z)/16:1(9Z)/22:5(7Z,10Z,13Z,16Z,19Z)) + Coenzyme A; enzyme: diacylglycerol o-acyltransferase 1
DG(14:1(9Z)/18:0/0:0) + Stearoyl-CoA => TG(14:1(9Z)/18:0/18:0)[iso3] + Coenzyme A; enzyme: diacylglycerol o-acyltransferase 1
DG(14:1(9Z)/18:0/0:0) + Oleoyl-CoA => TG(14:1(9Z)/18:0/18:1(9Z))[iso6] + Coenzyme A; enzyme: diacylglycerol o-acyltransferase 1
DG(14:1(9Z)/18:0/0:0) + Gamma-linolenoyl-CoA => TG(14:1(9Z)/18:0/18:3(6Z,9Z,12Z))[iso6] + Coenzyme A; enzyme: diacylglycerol o-acyltransferase 1
DG(14:1(9Z)/18:0/0:0) + Gondoyl-CoA => TG(14:1(9Z)/18:0/20:1(11Z))[iso6] + Coenzyme A; enzyme: diacylglycerol o-acyltransferase 1
DG(14:1(9Z)/18:0/0:0) + 5Z,8Z,11Z,14Z-eicosatetraenonyl-CoA => TG(14:1(9Z)/18:0/20:4(5Z,8Z,11Z,14Z))[iso6] + Coenzyme A; enzyme: diacylglycerol o-acyltransferase 1
DG(14:1(9Z)/18:0/0:0) + Erucoyl-CoA => TG(14:1(9Z)/18:0/22:1(13Z)) + Coenzyme A; enzyme: diacylglycerol o-acyltransferase 1
DG(14:1(9Z)/18:0/0:0) + Clupanodonyl CoA => TG(14:1(9Z)/18:0/22:5(7Z,10Z,13Z,16Z,19Z))[iso6] + Coenzyme A; enzyme: diacylglycerol o-acyltransferase 1
DG(14:1(9Z)/18:1(11Z)/0:0) + Oleoyl-CoA => TG(14:1(9Z)/18:1(11Z)/18:1(9Z)) + Coenzyme A; enzyme: diacylglycerol o-acyltransferase 1
DG(14:1(9Z)/18:1(11Z)/0:0) + Gamma-linolenoyl-CoA => TG(14:1(9Z)/18:1(11Z)/18:3(6Z,9Z,12Z)) + Coenzyme A; enzyme: diacylglycerol o-acyltransferase 1
DG(14:1(9Z)/18:1(11Z)/0:0) + Gondoyl-CoA => TG(14:1(9Z)/18:1(11Z)/20:1(11Z)) + Coenzyme A; enzyme: diacylglycerol o-acyltransferase 1
DG(14:1(9Z)/18:1(11Z)/0:0) + 5Z,8Z,11Z,14Z-eicosatetraenonyl-CoA => TG(14:1(9Z)/18:1(11Z)/20:4(5Z,8Z,11Z,14Z)) + Coenzyme A; enzyme: diacylglycerol o-acyltransferase 1
DG(14:1(9Z)/18:1(11Z)/0:0) + Erucoyl-CoA => TG(14:1(9Z)/18:1(11Z)/22:1(13Z)) + Coenzyme A; enzyme: diacylglycerol o-acyltransferase 1
DG(14:1(9Z)/18:1(11Z)/0:0) + Clupanodonyl CoA => TG(14:1(9Z)/18:1(11Z)/22:5(7Z,10Z,13Z,16Z,19Z)) + Coenzyme A; enzyme: diacylglycerol o-acyltransferase 1
DG(14:1(9Z)/18:1(9Z)/0:0) + Oleoyl-CoA => TG(14:1(9Z)/18:1(9Z)/18:1(9Z))[iso3] + Coenzyme A; enzyme: diacylglycerol o-acyltransferase 1
DG(14:1(9Z)/18:1(9Z)/0:0) + Gamma-linolenoyl-CoA => TG(14:1(9Z)/18:1(9Z)/18:3(6Z,9Z,12Z)) + Coenzyme A; enzyme: diacylglycerol o-acyltransferase 1
DG(14:1(9Z)/18:1(9Z)/0:0) + Eicosanoyl-CoA => TG(14:1(9Z)/18:1(9Z)/20:0)[iso6] + Coenzyme A; enzyme: diacylglycerol o-acyltransferase 1
DG(14:1(9Z)/18:1(9Z)/0:0) + Gondoyl-CoA => TG(14:1(9Z)/18:1(9Z)/20:1(11Z))[iso6] + Coenzyme A; enzyme: diacylglycerol o-acyltransferase 1
DG(14:1(9Z)/18:1(9Z)/0:0) + 5Z,8Z,11Z,14Z-eicosatetraenonyl-CoA => TG(14:1(9Z)/18:1(9Z)/20:4(5Z,8Z,11Z,14Z)) + Coenzyme A; enzyme: diacylglycerol o-acyltransferase 1
DG(14:1(9Z)/18:1(9Z)/0:0) + Docosanoyl-CoA => TG(14:1(9Z)/18:1(9Z)/22:0)[iso6] + Coenzyme A; enzyme: diacylglycerol o-acyltransferase 1